EC 3.4.22.69: SARS coronavirus main proteinase (BRENDA) (part 3 of 9)
Reaction: TSAVLQ-/-SGFRK-NH2 and SGVTFQ-/-!GKFKK the two peptides corresponding to the two self-cleavage sites of the SARS 3C-like proteinase are the two most reactive peptide substrates. The enzyme exhibits a strong preference for substrates containing Gln at P1 position and Leu at P2 position.
Inhibitors (-) in Severe acute respiratory syndrome-related coronavirus: 1-(2-naphthylmethyl)isatin-5-carboxamide [Li 2010]; N-acetyl-DSFDQ (micromolar inhibitor) [Zhu 2011]; N-acetyl-ESTLQ (micromolar inhibitor) [Zhu 2011]; N-acetyl-NSFSQ (micromolar inhibitor) [Zhu 2011]; N-acetyl-NSTSQ (micromolar inhibitor) [Zhu 2011]; N-[(2S)-1-oxo-3-phenylpropan-2-yl]-Na-[(2E)-3-phenylprop-2-enoyl]-L-phenylalaninamide [Zhu 2011]; 1-[2-(dimethylamino)ethyl]-3-hydroxy-5-(4-hydroxy-3-methoxyphenyl)-4-[2-methyl-4-(2-methylpropoxy)benzoyl]-1,5-dihydro-2H-pyrrol-2-one (competitive inhibitor, 61.36% inhibition at 0.1 mM) [Nguyen 2011]; 4-([[4-cyclohexyl-5-(naphthalen-1-yl)-4H-1,2,4-triazol-3-yl]sulfanyl]methyl)-1,3-thiazol-2-amine (competitive inhibitor, 58.23% inhibition at 0.1 mM) [Nguyen 2011]; 4-[(2,4-dimethyl-1,3-thiazol-5-yl)carbonyl]-3-hydroxy-1-[3-(morpholin-4-yl)propyl]-5-(3-nitrophenyl)-1,5-dihydro-2H-pyrrol-2-one (competitive inhibitor, 49.14% inhibition at 0.1 mM) [Nguyen 2011]; N-(furan-2-ylmethyl)-2-[[5-(morpholin-4-yl)-1,2,3,4-tetrahydropyrimido[4',5':4,5]thieno[2,3-c]isoquinolin-8-yl]sulfanyl]acetamide (competitive inhibitor, 53.27% inhibition at 0.1 mM) [Nguyen 2011]; N-[(1E)-3-[(2E)-2-(4-hydroxy-3,5-dimethoxybenzylidene)hydrazinyl]-3-oxo-1-phenylprop-1-en-2-yl]benzamide (competitive inhibitor, 56.11% inhibition at 0.1 mM) [Nguyen 2011]; N-[(1Z)-3-[[3-(dimethylamino)propyl]amino]-1-[5-(2-nitrophenyl)furan-2-yl]-3-oxoprop-1-en-2-yl]-4-methylbenzamide (competitive inhibitor, 81.43% inhibition at 0.1 mM) [Nguyen 2011]; N-[(1Z)-3-[[3-(dimethylamino)propyl]amino]-1-[5-(3-nitrophenyl)furan-2-yl]-3-oxoprop-1-en-2-yl]-4-methylbenzamide (competitive inhibitor, 82.59% inhibition at 0.1 mM) [Nguyen 2011]; 3-[1-(4-benzyloxyphenyl)-1H-tetrazol-5-ylthio]-4-hydroxyquinolin-2-(1H)one [Ahn 2010]; 3-[1-(4-benzyloxyphenyl)-1H-tetrazol-5-ylthio]-4-methoxyquinolin-2-(1H)one [Ahn 2010]; 3-[1-(4-ethoxyphenyl)-1H-tetrazol-5-ylthio]-4-hydroxyquinolin-2-(1H)one [Ahn 2010]; 4-benzyloxy-3-[1-(4-benzyloxyphenyl)-1H-tetrazol-5-ylthio]quinolin-2-(1H)one [Ahn 2010]; 4-benzyloxy-3-[1-(4-ethoxyphenyl)-1H-tetrazol-5-ylthio]quinolin-2-(1H)one [Ahn 2010]; 4-benzyloxy-3-[1-(4-methoxyphenyl)-1H-tetrazol-5-ylthio]quinolin-2-(1H)one [Ahn 2010]; 4-hydroxy-3-[1-(4-hydroxyphenyl)-1H-tetrazol-5-ylthio]quinolin-2-(1H)one [Ahn 2010]; 4-hydroxy-3-[1-(4-methoxyphenyl)-1H-tetrazol-5-ylthio]quinolin-2-(1H)one [Ahn 2010]; 5,7-dichloro-4-hydroxy-3-[1-(4-methoxy-phenyl)-1H-tetrazol-5-ylsulfanyl]-1H-quinolin-2-one [Ahn 2010]
Inhibitors (-) in Severe acute respiratory syndrome-related coronavirus: not inhibited by N-acetyl-Ser-Ala-Val-Leu-NHCH(CH2CH2CON(CH3)2)-CH2CH-CHCOOEt and N-acetyl-Ser-Ala-Val-Leu-NHCH(CH2CH2CON(CH3)2)-(CH2)2-CH-CHCOOEt [Akaji 2011]; N-(2-[2-[(2S)-1-cyclohexyl-3-oxopropan-2-yl]hydrazinyl]-4-methylpentanoyl)valyl-N-(1-hydroxy-3,4-dioxopentan-2-yl)alaninamide [Akaji 2011]; N-(2-[2-[(2S)-3,3-dimethyl-1-oxobutan-2-yl]hydrazinyl]-4-methylpentanoyl)valyl-N-(1-hydroxy-3,4-dioxopentan-2-yl)alaninamide [Akaji 2011]; N-(4-methyl-2-[2-[(2S)-1-oxo-3-(thiophen-2-yl)propan-2-yl]hydrazinyl]pentanoyl)valyl-N-(1-hydroxy-3,4-dioxopentan-2-yl)alaninamide [Akaji 2011]; N-(4-methyl-2-[2-[(2S)-1-oxo-3-phenylpropan-2-yl]hydrazinyl]pentanoyl)valyl-N-(1-hydroxy-3,4-dioxopentan-2-yl)alaninamide [Akaji 2011]; N-acetyl-Ala-Val-Cha-His [Akaji 2011]; N-acetyl-Asn-Val-Cha-His [Akaji 2011]; N-acetyl-Ser-Ala-Val-Cha-His [Akaji 2011]; N-acetyl-Ser-Ala-Val-Leu-His [Akaji 2011]; N-acetyl-Ser-Ala-Val-Leu-NHCH(CH2CH2CON(CH3)2)-CH=CHCOOEt [Akaji 2011]; N-acetyl-Ser-Ala-Val-Leu-NHCH-(CH2CH2CON(CH3)2)-CHO [Akaji 2011]; N-acetyl-Ser-Ala-Val-Leu-NHCH[CH2CH2CON(CH3)2]CH2CH2CH=CHCOOC2H5 [Akaji 2011]; N-acetyl-Ser-Ala-Val-Phe-His [Akaji 2011]; N-acetyl-Ser-Val-Cha-His [Akaji 2011]; N-acetyl-Thr-Val-Cha-His [Akaji 2011]; the low inhibition potencies of known covalently interacting inhibitors may, at least in part, be attributed to insufficient fostering of the proton-transfer reaction [Paasche 2014]; (2E)-N-[2-[4-(dimethylamino)butyl]phenyl]-3-phenylprop-2-enamide [Turlington 2013]; 2-(1H-benzotriazol-1-yl)-N-(biphenyl-4-yl)-N-(thiophen-3-ylmethyl)acetamide [Turlington 2013]; 2-(1H-benzotriazol-1-yl)-N-[2-(tert-butylamino)-2-oxo-1-(thiophen-3-yl)ethyl]-N-[4-[(methylsulfonyl)amino]phenyl]acetamide [Turlington 2013]; 2-(1H-benzotriazol-1-yl)-N-[4-(benzylamino)phenyl]-N-(thiophen-3-ylmethyl)acetamide [Turlington 2013]; 2-(1H-benzotriazol-1-yl)-N-[4-(methylamino)phenyl]-N-(thiophen-3-ylmethyl)acetamide [Turlington 2013]; 2-(1H-benzotriazol-1-yl)-N-[4-(pyridin-3-yl)phenyl]-N-(thiophen-3-ylmethyl)acetamide [Turlington 2013]; 2-(1H-benzotriazol-1-yl)-N-[4-(pyridin-4-yl)phenyl]-N-(thiophen-3-ylmethyl)acetamide [Turlington 2013]; 2-(5-bromopyridin-3-yl)-1-[5-(4-chlorophenyl)furan-2-yl]ethanone [Turlington 2013]; 2-methylpropyl (4-[(1H-benzotriazol-1-ylacetyl)[2-(tert-butylamino)-2-oxo-1-(thiophen-3-yl)ethyl]amino]phenyl)carbamate [Turlington 2013]; 2-methylpropyl [4-[(1H-benzotriazol-1-ylacetyl)(thiophen-3-ylmethyl)amino]phenyl]carbamate [Turlington 2013]
Inhibitors (-) in Severe acute respiratory syndrome-related coronavirus: 4-[(1H-benzotriazol-1-yloxy)carbonyl]-N,N-diethylaniline [Turlington 2013]; 5-bromopyridin-3-yl thiophene-2-carboxylate [Turlington 2013]; ML300 (enzyme bound with a ML300 analogue highlights a unique induced-fit reorganization of the S2-S4 binding pockets leading to the first submicromolar non-covalent 3CLpro inhibitors retaining a single amide bond) [Turlington 2013]; efforts to develop potent, non-covalent SARS-3CLpro inhibitors based upon a second chemical class of triazoles from our MLPCN screening campaign, detection of (benzo[1,2,3]triazol-1-yl)-N-(benzyl)acetamidophenyl carboxamides as enzyme inhibitors, noncovalent nanomolar inhibitors with an induced-fit binding, mechanism of action, overview. No inhibition by N-(4-[(1H-benzotriazol-1-ylacetyl)[2-(tert-butylamino)-2-oxo-1-(thiophen-3-yl)ethyl]amino]phenyl)benzamide, 2-methylpropyl (4-[(1H-benzotriazol-1-ylacetyl)[2-(tert-butylamino)-2-oxo-1-(thiophen-3-yl)ethyl]amino]phenyl)carbamate, N-[4-(acetylamino)phenyl]-2-(1H-benzimidazol-1-yl)-N-[2-(tert-butylamino)-2-oxo-1-(thiophen-3-yl)ethyl]acetamide, N-[4-(acetylamino)phenyl]-N-[2-(tert-butylamino)-2-oxo-1-(thiophen-3-yl)ethyl]-2-(2-methyl-1H-benzimidazol-1-yl)acetamide, N-[4-(acetylamino)phenyl]-N-[2-(tert-butylamino)-2-oxo-1-(thiophen-3-yl)ethyl]-2-(2-methyl-1H-imidazol-1-yl)acetamide, N-[4-(acetylamino)phenyl]-N-[2-(tert-butylamino)-2-oxo-1-(thiophen-3-yl)ethyl]-2-(1H-1,2,3-triazol-1-yl)acetamide, and N-[4-(acetylamino)phenyl]-N-[2-(tert-butylamino)-2-oxo-1-(thiophen-3-yl)ethyl]-2-[4-(trimethylsilyl)-1H-1,2,3-triazol-1-yl]acetamide [Turlington 2013]; N-(4-aminophenyl)-2-(1H-benzotriazol-1-yl)-N-[2-(tert-butylamino)-2-oxo-1-(thiophen-3-yl)ethyl]acetamide [Turlington 2013]; N-(4-[(1H-benzotriazol-1-ylacetyl)[2-(tert-butylamino)-2-oxo-1-(thiophen-3-yl)ethyl]amino]phenyl)-1,2-oxazole-5-carboxamide [Turlington 2013]; N-(4-[(1H-benzotriazol-1-ylacetyl)[2-(tert-butylamino)-2-oxo-1-(thiophen-3-yl)ethyl]amino]phenyl)-2,2-dimethylpropanamide [Turlington 2013]; N-(4-[(1H-benzotriazol-1-ylacetyl)[2-(tert-butylamino)-2-oxo-1-(thiophen-3-yl)ethyl]amino]phenyl)-2-methylpropanamide [Turlington 2013]; N-(4-[(1H-benzotriazol-1-ylacetyl)[2-(tert-butylamino)-2-oxo-1-(thiophen-3-yl)ethyl]amino]phenyl)benzamide [Turlington 2013]; N-(4-[(1H-benzotriazol-1-ylacetyl)[2-(tert-butylamino)-2-oxo-1-(thiophen-3-yl)ethyl]amino]phenyl)cyclobutanecarboxamide [Turlington 2013]; N-(4-[(1H-benzotriazol-1-ylacetyl)[2-(tert-butylamino)-2-oxo-1-(thiophen-3-yl)ethyl]amino]phenyl)cyclohexanecarboxamide [Turlington 2013]
Inhibitors (-) in Severe acute respiratory syndrome-related coronavirus: N-(4-[(1H-benzotriazol-1-ylacetyl)[2-(tert-butylamino)-2-oxo-1-(thiophen-3-yl)ethyl]amino]phenyl)cyclopropanecarboxamide [Turlington 2013]; N-(4-[(1H-benzotriazol-1-ylacetyl)[2-(tert-butylamino)-2-oxo-1-(thiophen-3-yl)ethyl]amino]phenyl)propanamide [Turlington 2013]; N-(4-[(1H-benzotriazol-1-ylacetyl)[2-(tert-butylamino)-2-oxo-1-(thiophen-3-yl)ethyl]amino]phenyl)thiophene-2-carboxamide [Turlington 2013]; N-[(1R)-2-(tert-butylamino)-2-oxo-1-(pyridin-3-yl)ethyl]-N-(4-tert-butylphenyl)furan-2-carboxamide [Turlington 2013]; N-[4-(2-acetylpyridin-3-yl)phenyl]-2-(1H-benzotriazol-1-yl)-N-(thiophen-3-ylmethyl)acetamide [Turlington 2013]; N-[4-(2-acetylpyrimidin-5-yl)phenyl]-2-(1H-benzotriazol-1-yl)-N-(thiophen-3-ylmethyl)acetamide [Turlington 2013]; N-[4-(acetylamino)phenyl]-2-(1H-benzimidazol-1-yl)-N-[2-(tert-butylamino)-2-oxo-1-(thiophen-3-yl)ethyl]acetamide [Turlington 2013]; N-[4-(acetylamino)phenyl]-2-(1H-benzotriazol-1-yl)-N-[(1R)-2-[(2-methylbutan-2-yl)amino]-1-(1-methyl-1H-pyrrol-3-yl)-2-oxoethyl]acetamide [Turlington 2013]; N-[4-(acetylamino)phenyl]-2-(1H-benzotriazol-1-yl)-N-[2-(tert-butylamino)-2-oxo-1-(thiophen-3-yl)ethyl]acetamide [Turlington 2013]; N-[4-(acetylamino)phenyl]-N-[2-(tert-butylamino)-2-oxo-1-(thiophen-3-yl)ethyl]-2-(1H-1,2,3-triazol-1-yl)acetamide [Turlington 2013]; N-[4-(acetylamino)phenyl]-N-[2-(tert-butylamino)-2-oxo-1-(thiophen-3-yl)ethyl]-2-(2-methyl-1H-benzimidazol-1-yl)acetamide [Turlington 2013]; N-[4-(acetylamino)phenyl]-N-[2-(tert-butylamino)-2-oxo-1-(thiophen-3-yl)ethyl]-2-(2-methyl-1H-imidazol-1-yl)acetamide [Turlington 2013]; N-[4-(acetylamino)phenyl]-N-[2-(tert-butylamino)-2-oxo-1-(thiophen-3-yl)ethyl]-2-(4-phenyl-1H-1,2,3-triazol-1-yl)acetamide [Turlington 2013]; N-[4-(acetylamino)phenyl]-N-[2-(tert-butylamino)-2-oxo-1-(thiophen-3-yl)ethyl]-2-[4-(trimethylsilyl)-1H-1,2,3-triazol-1-yl]acetamide [Turlington 2013]; N-[4-[(1H-benzotriazol-1-ylacetyl)(thiophen-3-ylmethyl)amino]phenyl]-2,2-dimethylpropanamide [Turlington 2013]; N-[4-[(1H-benzotriazol-1-ylacetyl)(thiophen-3-ylmethyl)amino]phenyl]-2-methylpropanamide [Turlington 2013]; N-[4-[(1H-benzotriazol-1-ylacetyl)(thiophen-3-ylmethyl)amino]phenyl]-3-methoxypropanamide [Turlington 2013]; N-[4-[(1H-benzotriazol-1-ylacetyl)(thiophen-3-ylmethyl)amino]phenyl]benzamide [Turlington 2013]; N-[4-[(1H-benzotriazol-1-ylacetyl)(thiophen-3-ylmethyl)amino]phenyl]cyclobutanecarboxamide [Turlington 2013]; N-[4-[(1H-benzotriazol-1-ylacetyl)(thiophen-3-ylmethyl)amino]phenyl]cyclohexanecarboxamide [Turlington 2013]
Inhibitors (-) in Severe acute respiratory syndrome-related coronavirus: N-[4-[(1H-benzotriazol-1-ylacetyl)(thiophen-3-ylmethyl)amino]phenyl]cyclopropanecarboxamide [Turlington 2013]; N-[4-[(1H-benzotriazol-1-ylacetyl)(thiophen-3-ylmethyl)amino]phenyl]propanamide [Turlington 2013]; (5S,8S,11S,E)-methyl 8-isobutyl-5-isopropyl-3,6,9-trioxo-11-(((S)-2-oxopyrrolidin-3-yl)methyl)-1-phenyl-2-oxa-4,7,10-triazatetradec-12-en-14-oate [Thanigaimalai 2013a]; (S)-N-((S)-1-(((S)-1-(1H-imidazol-4-yl)-3-oxopropan-2-yl)amino)-3-cyclohexyl-1-oxopropan-2-yl)-2-((S)-2-((S)-2-acetamido-3-hydroxypropanamido)propanamido)-3-methylbutanamide [Thanigaimalai 2013a]; (S)-N-((S)-1-(benzo[d]thiazol-2-yl)-1-oxo-3-((S)-2-oxopyrrolidin-3-yl)propan-2-yl)-2-((E)-3-(3,4-dimethoxyphenyl)acrylamido)-4-methylpentanamide [Thanigaimalai 2013a]; (S)-N-((S)-1-(benzo[d]thiazol-2-yl)-1-oxo-3-((S)-2-oxopyrrolidin-3-yl)propan-2-yl)-2-((E)-3-(4-methoxyphenyl)acrylamido)-4-methylpentanamide [Thanigaimalai 2013a]; (S)-N-((S)-1-(benzo[d]thiazol-2-yl)-1-oxo-3-((S)-2-oxopyrrolidin-3-yl)propan-2-yl)-2-((S)-2-(2-(3-(dimethylamino)phenoxy)acetamido)-3-methylbutanamido)-4-methylpentanamide [Thanigaimalai 2013a]; (S)-N-((S)-1-(benzo[d]thiazol-2-yl)-1-oxo-3-((S)-2-oxopyrrolidin-3-yl)propan-2-yl)-2-(2-((2-methoxyphenyl)amino)acetamido)-4-methylpentanamide [Thanigaimalai 2013a]; (S)-N-((S)-1-(benzo[d]thiazol-2-yl)-1-oxo-3-((S)-2-oxopyrrolidin-3-yl)propan-2-yl)-2-(2-((3-methoxyphenyl)amino)acetamido)-4-methylpentanamide [Thanigaimalai 2013a]; (S)-N-((S)-1-(benzo[d]thiazol-2-yl)-1-oxo-3-((S)-2-oxopyrrolidin-3-yl)propan-2-yl)-2-(2-((4-methoxyphenyl)amino)acetamido)-4-methylpentanamide [Thanigaimalai 2013a]; (S)-N-((S)-1-(benzo[d]thiazol-2-yl)-1-oxo-3-((S)-2-oxopyrrolidin-3-yl)propan-2-yl)-2-(2-(3-(dimethylamino)phenoxy)acetamido)-4-methylpentanamide [Thanigaimalai 2013a]; (S)-N-((S)-1-(benzo[d]thiazol-2-yl)-1-oxo-3-((S)-2-oxopyrrolidin-3-yl)propan-2-yl)-2-(2-(4-hydroxyphenoxy)acetamido)-4-methylpentanamide [Thanigaimalai 2013a]; (S)-N-((S)-1-(benzo[d]thiazol-2-yl)-1-oxo-3-((S)-2-oxopyrrolidin-3-yl)propan-2-yl)-2-(2-(4-methoxyphenyl)acetamido)-4-methylpentanamide [Thanigaimalai 2013a]; (S)-N-((S)-1-(benzo[d]thiazol-2-yl)-1-oxo-3-((S)-2-oxopyrrolidin-3-yl)propan-2-yl)-2-(3-(4-methoxyphenyl)propanamido)-4-methylpentanamide [Thanigaimalai 2013a]; (S)-N-((S)-1-(benzo[d]thiazol-2-yl)-1-oxo-3-((S)-2-oxopyrrolidin-3-yl)propan-2-yl)-2-cinnamamido-4-methylpentanamide [Thanigaimalai 2013a]; (S)-N-((S)-1-(benzo[d]thiazol-2-yl)-1-oxo-3-((S)-2-oxopyrrolidin-3-yl)propan-2-yl)-4-methyl-2-((S)-3-methyl-2-(2-phenoxyacetamido)butanamido)pentanamide [Thanigaimalai 2013a]
Inhibitors (-) in Severe acute respiratory syndrome-related coronavirus: (S)-N-((S)-1-(benzo[d]thiazol-2-yl)-1-oxo-3-((S)-2-oxopyrrolidin-3-yl)propan-2-yl)-4-methyl-2-(2-phenoxyacetamido)pentanamide [Thanigaimalai 2013a]; (S)-N-((S)-1-(benzo[d]thiazol-2-yl)-1-oxo-3-((S)-2-oxopyrrolidin-3-yl)propan-2-yl)-4-methyl-2-(2-phenylacetamido)pentanamide [Thanigaimalai 2013a]; (S)-N-((S)-1-(benzo[d]thiazol-2-yl)-1-oxo-3-((S)-2-oxopyrrolidin-3-yl)propan-2-yl)-4-methyl-2-(3-(pyridin-3-yl)propanamido)pentanamide [Thanigaimalai 2013a]; (S)-N-((S)-1-(benzo[d]thiazol-2-yl)-1-oxo-3-((S)-2-oxopyrrolidin-3-yl)propan-2-yl)-4-methyl-2-(3-methylbutanamido)pentanamide [Thanigaimalai 2013a]; (S)-N-((S)-1-(bnzo[d]thiazol-2-yl)-1-oxo-3-((S)-2-oxopyrrolidin-3-yl)propan-2-yl)-2-(2-(4-methoxyphenoxy)acetamido)-4-methylpentanamide [Thanigaimalai 2013a]; 1-(naphthalen-2-ylmethyl)-2,3-dioxo-2,3-dihydro-1H-indole-5-carboxamide [Thanigaimalai 2013a]; 2-(1H-benzotriazol-1-yl)-1-(1H-indol-5-yl)ethanone [Thanigaimalai 2013a]; 3-benzyl-1-[(6,7-dimethyl-2-oxo-1,2,3,4-tetrahydroquinolin-3-yl)methyl]-1-[2-(2-methylphenyl)ethyl]urea [Thanigaimalai 2013a]; 4-((S)-2-((2S,3S)-2-((S)-2-acetamido-3-methylbutanamido)-3-(benzyloxy)butanamido)-4-methylpentanamido)-N,N-dimethyl-6-(5-nitro-1,4-dioxo-3,4-dihydrophthalazin-2(1H)-yl)-5-oxohexanamide [Thanigaimalai 2013a]; 4-[(Z)-[1-(4-fluorophenyl)-5-oxo-3-phenyl-1,5-dihydro-4H-pyrazol-4-ylidene]methyl]benzoic acid [Thanigaimalai 2013a]; 5-chloropyridin-3-yl 1H-indole-2-carboxylate [Thanigaimalai 2013a]; benzyl ((2S,3R)-1-(((S)-1-(benzo[d]thiazol-2-yl)-1-oxo-3-((S)-2-oxopyrrolidin-3-yl)propan-2-yl)amino)-3-methyl-1-oxopentan-2-yl)carbamate [Thanigaimalai 2013a]; benzyl ((S)-1-(((S)-1-(((S)-1-(benzo[d]thiazol-2-yl)-1-oxo-3-((S)-2-oxopyrrolidin-3-yl)propan-2-yl)amino)-4-methyl-1-oxopentan-2-yl)amino)-3-methyl-1-oxobutan-2-yl)carbamate [Thanigaimalai 2013a]; benzyl ((S)-1-(((S)-1-(5-(2-methoxyphenyl)thiazol-2-yl)-1-oxo-3-((S)-2-oxopyrrolidin-3-yl)propan-2-yl)amino)-4-methyl-1-oxopentan-2-yl)carbamate [Thanigaimalai 2013a]; benzyl ((S)-1-(((S)-1-(5-(4-methoxyphenyl)thiazol-2-yl)-1-oxo-3-((S)-2-oxopyrrolidin-3-yl)propan-2-yl)amino)-4-methyl-1-oxopentan-2-yl)carbamate [Thanigaimalai 2013a]; benzyl ((S)-1-(((S)-1-(benzo[d]thiazol-2-yl)-1-oxo-3-((S)-2-oxopyrrolidin-3-yl)propan-2-yl)amino)-1-oxo-3-phenylpropan-2-yl)carbamate [Thanigaimalai 2013a]; benzyl ((S)-1-(((S)-1-(benzo[d]thiazol-2-yl)-1-oxo-3-((S)-2-oxopyrrolidin-3-yl)propan-2-yl)amino)-1-oxohexan-2-yl)carbamate [Thanigaimalai 2013a]
Inhibitors (-) in Severe acute respiratory syndrome-related coronavirus: benzyl ((S)-1-(((S)-1-(benzo[d]thiazol-2-yl)-1-oxo-3-((S)-2-oxopyrrolidin-3-yl)propan-2-yl)amino)-3-methyl-1-oxobutan-2-yl)carbamate [Thanigaimalai 2013a]; benzyl ((S)-1-(((S)-1-(benzo[d]thiazol-2-yl)-1-oxo-3-((S)-2-oxopyrrolidin-3-yl)propan-2-yl)amino)-4-(methylthio)-1-oxobutan-2-yl)carbamate [Thanigaimalai 2013a]; benzyl ((S)-1-(((S)-1-(benzo[d]thiazol-2-yl)-1-oxo-3-((S)-2-oxopyrrolidin-3-yl)propan-2-yl)amino)-4-methyl-1-oxopentan-2-yl)carbamate [Thanigaimalai 2013a]; benzyl ((S)-4-methyl-1-oxo-1-(((S)-1-oxo-3-((S)-2-oxopyrrolidin-3-yl)-1-(5-(p-tolyl)thiazol-2-yl)propan-2-yl)amino)pentan-2-yl)carbamate [Thanigaimalai 2013a]; benzyl ((S)-4-methyl-1-oxo-1-(((S)-1-oxo-3-((S)-2-oxopyrrolidin-3-yl)-1-(5-phenylthiazol-2-yl)propan-2-yl)amino)pentan-2-yl)carbamate [Thanigaimalai 2013a]; Bz-Ala-Val-Leu-Phe-trifluromethyl ketone [Thanigaimalai 2013a]; Bz-Val-Asn-Ser-Thr-Leu-Gln-CMK [Thanigaimalai 2013a]; ethyl 3-((5S,8S)-2-(3-amino-3-oxopropyl)-5-benzyl-8-isobutyl-4,7,10-trioxo-12-phenyl-11-oxa-2,3,6,9-tetraazadodecan-1-oyl)oxirane-2-carboxylate [Thanigaimalai 2013a]; design, synthesis, and biological evaluation of dipeptide-type enzyme inhibitors, docking and structure-activity relationship studie, overview [Thanigaimalai 2013a]; N-(2-[[3-(dimethylamino)propyl]sulfanyl]phenyl)-3-phenylpropanamide [Thanigaimalai 2013a]; N-tert-butyl-2-[2,3-dichloro-4-(2-methylidenebutanoyl)phenoxy]acetamide [Thanigaimalai 2013a]; tert-butyl ((S)-1-(((S)-1-(benzo[d]thiazol-2-yl)-1-oxo-3-((S)-2-oxopyrrolidin-3-yl)propan-2-yl)amino)-4-methyl-1-oxopentan-2-yl)carbamate [Thanigaimalai 2013a]; Z-Val-Leu-Ala(-pyrrolidone-3-yl)-2-benzothiazole [Thanigaimalai 2013a]; development of potent dipeptide-type SARS-CoV 3CL protease inhibitors with novel P3 scaffolds, design, synthesis, biological evaluation, and molecular docking studies, overview [Thanigaimalai 2013b]; N-((S)-1-(((S)-1-(benzo[d]thiazol-2-yl)-1-oxo-3-((S)-2-oxopyrrolidin-3-yl)propan-2-yl)amino)-4-methyl-1-oxopentan-2-yl)-1H-benzo[d]imidazole-2-carboxamide [Thanigaimalai 2013b]; N-((S)-1-(((S)-1-(benzo[d]thiazol-2-yl)-1-oxo-3-((S)-2-oxopyrrolidin-3-yl)propan-2-yl)amino)-4-methyl-1-oxopentan-2-yl)-1H-indole-2-carboxamide [Thanigaimalai 2013b]; N-((S)-1-(((S)-1-(benzo[d]thiazol-2-yl)-1-oxo-3-((S)-2-oxopyrrolidin-3-yl)propan-2-yl)amino)-4-methyl-1-oxopentan-2-yl)-1H-indole-3-carboxamide [Thanigaimalai 2013b]; N-((S)-1-(((S)-1-(benzo[d]thiazol-2-yl)-1-oxo-3-((S)-2-oxopyrrolidin-3-yl)propan-2-yl)amino)-4-methyl-1-oxopentan-2-yl)-1H-pyrrole-2-carboxamide [Thanigaimalai 2013b]
Inhibitors (-) in Severe acute respiratory syndrome-related coronavirus: N-((S)-1-(((S)-1-(benzo[d]thiazol-2-yl)-1-oxo-3-((S)-2-oxopyrrolidin-3-yl)propan-2-yl)amino)-4-methyl-1-oxopentan-2-yl)-3-ethyl-5-methoxy-1H-indole-2-carboxamide [Thanigaimalai 2013b]; N-((S)-1-(((S)-1-(benzo[d]thiazol-2-yl)-1-oxo-3-((S)-2-oxopyrrolidin-3-yl)propan-2-yl)amino)-4-methyl-1-oxopentan-2-yl)-4-hydroxy-1H-indole-2-carboxamide [Thanigaimalai 2013b]; N-((S)-1-(((S)-1-(benzo[d]thiazol-2-yl)-1-oxo-3-((S)-2-oxopyrrolidin-3-yl)propan-2-yl)amino)-4-methyl-1-oxopentan-2-yl)-4-isobutoxy-1H-indole-2-carboxamide [Thanigaimalai 2013b]; N-((S)-1-(((S)-1-(benzo[d]thiazol-2-yl)-1-oxo-3-((S)-2-oxopyrrolidin-3-yl)propan-2-yl)amino)-4-methyl-1-oxopentan-2-yl)-4-isopropoxy-1H-indole-2-carboxamide [Thanigaimalai 2013b]; N-((S)-1-(((S)-1-(benzo[d]thiazol-2-yl)-1-oxo-3-((S)-2-oxopyrrolidin-3-yl)propan-2-yl)amino)-4-methyl-1-oxopentan-2-yl)-4-methoxy-1H-indole-2-carboxamide [Thanigaimalai 2013b]; N-((S)-1-(((S)-1-(benzo[d]thiazol-2-yl)-1-oxo-3-((S)-2-oxopyrrolidin-3-yl)propan-2-yl)amino)-4-methyl-1-oxopentan-2-yl)-5-chloro-1H-indole-2-carboxamide [Thanigaimalai 2013b]; N-((S)-1-(((S)-1-(benzo[d]thiazol-2-yl)-1-oxo-3-((S)-2-oxopyrrolidin-3-yl)propan-2-yl)amino)-4-methyl-1-oxopentan-2-yl)-5-hydroxy-1H-indole-2-carboxamide [Thanigaimalai 2013b]; N-((S)-1-(((S)-1-(benzo[d]thiazol-2-yl)-1-oxo-3-((S)-2-oxopyrrolidin-3-yl)propan-2-yl)amino)-4-methyl-1-oxopentan-2-yl)-5-methoxy-1H-indole-2-carboxamide [Thanigaimalai 2013b]; N-((S)-1-(((S)-1-(benzo[d]thiazol-2-yl)-1-oxo-3-((S)-2-oxopyrrolidin-3-yl)propan-2-yl)amino)-4-methyl-1-oxopentan-2-yl)-5-methoxy-3-methyl-1H-indole-2-carboxamide [Thanigaimalai 2013b]; N-((S)-1-(((S)-1-(benzo[d]thiazol-2-yl)-1-oxo-3-((S)-2-oxopyrrolidin-3-yl)propan-2-yl)amino)-4-methyl-1-oxopentan-2-yl)-5-oxopyrrolidine-2-carboxamide [Thanigaimalai 2013b]; N-((S)-1-(((S)-1-(benzo[d]thiazol-2-yl)-1-oxo-3-((S)-2-oxopyrrolidin-3-yl)propan-2-yl)amino)-4-methyl-1-oxopentan-2-yl)-6-methoxy-1H-indole-2-carboxamide [Thanigaimalai 2013b]; N-((S)-1-(((S)-1-(benzo[d]thiazol-2-yl)-1-oxo-3-((S)-2-oxopyrrolidin-3-yl)propan-2-yl)amino)-4-methyl-1-oxopentan-2-yl)benzofuran-2-carboxamide [Thanigaimalai 2013b]; N-((S)-1-(((S)-1-(benzo[d]thiazol-2-yl)-1-oxo-3-((S)-2-oxopyrrolidin-3-yl)propan-2-yl)amino)-4-methyl-1-oxopentan-2-yl)benzo[d]thiazole-2-carboxamide [Thanigaimalai 2013b]; N-((S)-1-(((S)-1-(benzo[d]thiazol-2-yl)-1-oxo-3-((S)-2-oxopyrrolidin-3-yl)propan-2-yl)amino)-4-methyl-1-oxopentan-2-yl)indoline-2-carboxamide [Thanigaimalai 2013b]
Inhibitors (-) in Severe acute respiratory syndrome-related coronavirus: N-(3-methoxyphenyl)glycyl-N-[(2S)-1-(1,3-benzothiazol-2-yl)-1-oxo-3-[(3S)-2-oxopyrrolidin-3-yl]propan-2-yl]-L-leucinamide [Thanigaimalai 2013b]; N-[(benzyloxy)carbonyl]-L-valyl-N-[(2S)-1-(1,3-benzothiazol-2-yl)-1-oxo-3-[(3S)-2-oxopyrrolidin-3-yl]propan-2-yl]-L-leucinamide [Thanigaimalai 2013b]; N-[[3-(dimethylamino)phenoxy]acetyl]-L-valyl-N-[(2S)-1-(1,3-benzothiazol-2-yl)-1-oxo-3-[(3S)-2-oxopyrrolidin-3-yl]propan-2-yl]-L-leucinamide [Thanigaimalai 2013b]; (2S)-2-([[(3R,4aS,8aR)-2-(4-bromobenzoyl)decahydroisoquinolin-3-yl]methyl]amino)-3-(1H-imidazol-4-yl)propanal [Shimamoto 2015]; (2S)-2-([[(3R,4aS,8aR)-2-(4-fluorophenyl)decahydroisoquinolin-3-yl]methyl]amino)-3-(1H-imidazol-5-yl)propanal [Shimamoto 2015]; (2S)-2-([[(3R,4aS,8aR)-2-([1,1'-biphenyl]-4-carbonyl)decahydroisoquinolin-3-yl]methyl]amino)-3-(1H-imidazol-4-yl)propanal [Shimamoto 2015]; (2S)-2-([[(3S,4aR,8aS)-2-(4-bromobenzoyl)decahydroisoquinolin-3-yl]methyl]amino)-3-(1H-imidazol-4-yl)propanal [Shimamoto 2015]; (2S)-2-([[(3S,4aR,8aS)-2-(4-bromobenzoyl)decahydroisoquinolin-3-yl]methyl]amino)-3-(1H-imidazol-5-yl)propanal [Shimamoto 2015]; (2S)-2-([[(3S,4aR,8aS)-2-(4-fluorobenzoyl)decahydroisoquinolin-3-yl]methyl]amino)-3-(1H-imidazol-4-yl)propanal [Shimamoto 2015]; (2S)-2-([[(3S,4aR,8aS)-2-(biphenyl-4-ylcarbonyl)decahydroisoquinolin-3-yl]methyl]amino)-3-(1H-imidazol-5-yl)propanal [Shimamoto 2015]; (2S)-2-([[(3S,4aR,8aS)-2-([1,1'-biphenyl]-2-carbonyl)decahydroisoquinolin-3-yl]methyl]amino)-3-(1H-imidazol-4-yl)propanal [Shimamoto 2015]; (2S)-2-([[(3S,4aR,8aS)-2-([1,1'-biphenyl]-3-carbonyl)decahydroisoquinolin-3-yl]methyl]amino)-3-(1H-imidazol-4-yl)propanal [Shimamoto 2015]; (2S)-2-([[(3S,4aR,8aS)-2-([1,1'-biphenyl]-4-carbonyl)decahydroisoquinolin-3-yl]methyl]amino)-3-(1H-imidazol-4-yl)propanal [Shimamoto 2015]; (2S)-2-([[(3S,4aR,8aS)-2-benzoyldecahydroisoquinolin-3-yl]methyl]amino)-3-(1H-imidazol-4-yl)propanal [Shimamoto 2015]; the fused ring structure of the decahydroisoquinolin functions as a scaffold for SARS 3CLpro inhibitors. Interactions take place at the S1 and S2 sites, as well as additional interactions at the N-substituent of the inhibitors [Shimamoto 2015]; N-acetyl-L-threonyl-N-[(3R,4S,4aR,8aS)-2-(4-bromobenzoyl)-3-([[(2S)-1-(1H-imidazol-4-yl)-3-oxopropan-2-yl]amino]methyl)decahydroisoquinolin-4-yl]glycinamide [Ohnishi 2019]; N-acetyl-L-threonyl-N-[(3R,4S,4aR,8aS)-3-([[(2S)-1,1-bis(ethylsulfanyl)-3-(1H-imidazol-4-yl)propan-2-yl]amino]methyl)-2-(4-bromobenzoyl)decahydroisoquinolin-4-yl]glycinamide [Ohnishi 2019]
Inhibitors (-) in Severe acute respiratory syndrome-related coronavirus: (2S)-2-(8[(1R,3S,4aR,8aS)-1-[[butyl(methyl)amino]methyl]octahydro-1H-2-benzopyran-3-yl]methyl]amino)-3-(1H-imidazol-4-yl)propanal [Yoshizawa 2020]; (2S)-2-([(1R,3R,4aR,8aS)-1-8[butyl(methyl)amino]methyl]octahydro-1H-2-benzopyran-3-yl]methyl]amino)-3-(1H-imidazol-4-yl)propanal [Yoshizawa 2020]; (2S)-2-([[(1S,3R,4aR,8aS)-1-[[butyl(methyl)amino]methyl]octahydro-1H-2-benzopyran-3-yl]methyl]amino)-3-(1H-imidazol-4-yl)propanal [Yoshizawa 2020]; (2S)-2-([[(1S,3S,4aR,8aS)-1[butyl(methyl)amino]methyl]octahydro-1H-2-benzopyran-3-yl]methylamino)-3-(1H-imidazol-4-yl)propanal [Yoshizawa 2020]; (2S)-2-([[(1S,4aR,8aS)-1-[[benzyl(methyl)amino]methyl]octahydro-1H-2-benzopyran-3-yl]methyl]amino)-3-(1H-imidazol-4-yl)propanal [Yoshizawa 2020]; (2S)-2-([[(1S,4aR,8aS)-1-[[butyl(methyl)amino]methyl]octahydro-1H-2-benzopyran-3-yl]methyl]amino)-3-(1H-imidazol-4-yl)propanal [Yoshizawa 2020]; (2S)-3-(1H-imidazol-4-yl)-2-([[(1S,4aR,8aS)-1-[[methyl(prop-2-en-1-yl)amino]methyl]octahydro-1H-2-benzopyran-3-yl]methyl]amino)propanal [Yoshizawa 2020]; (S)-2-((((1S,3R,4aR,8aS)-1-((butyl(methyl)amino)methyl)octahydro-1H-isochromen-3-yl)methyl)amino)-3-(1H-imidazol-4-yl)propanal [Yoshizawa 2020]; (R)-N-(E)-3',4',5'-trimethoxy-3-phenylprop-2-enoicserine(benzoyl)cyclohexylamide (IC50 value 0.5 mM for cathepsin B, not cytotoxic) [Konno 2017]; (R)-N-cinnamoyl serine(benzoyl)cyclohexylamide (not inhibitory to cathepsin B at 1 mM, not cytotoxic) [Konno 2017]; 1,6-di(propan-2-yl)-N-(4-[[4-(prop-2-en-1-yl)-5-sulfanylidene-4,5-dihydro-1H-1,2,4-triazol-3-yl]methyl]-1,3-thiazol-2-yl)-1H-pyrazolo[3,4-b]pyridine-4-carboxamide [Konno 2017]; (S)-2-[([(3R,4aS,8aR)-2-[3-(phenylamino)-propan-1-carbonyl]decahydroisoquinolin-3-yl]methyl)amino]-3-(1H-imidazol-4-yl)-propanal [Teruya 2016]; (S)-2-[([(3S,4aR,8aS)-2-[3-(phenylamino)-propan-1-carbonyl]decahydroisoquinolin-3-yl]methyl)amino]-3-(1H-imidazol-4-yl)-propanal [Teruya 2016]; (2E)-1-[3-(2-hydroperoxy-3-methylbut-3-en-1-yl)-2-hydroxy-4-methoxyphenyl]-3-(4-hydroxyphenyl)prop-2-en-1-one [Morse 2020]; (4E)-1,7-bis(3,4-dihydroxyphenyl)hept-4-en-3-one [Morse 2020]; 5-(4-methylpiperidine-1-sulfonyl)-1-phenyl-1H-indole-2,3-dione [Morse 2020]; 5-(4-methylpiperidine-1-sulfonyl)-1H-indole-2,3-dione [Morse 2020]; Nalpha-[(2E)-3-(4-chloro-2-fluorophenyl)prop-2-enoyl]-N-[(2S)-1-oxo-3-[(3S)-2-oxopyrrolidin-3-yl]propan-2-yl]-D-phenylalaninamide [Morse 2020]; 2-[(4-chlorophenyl)disulfanyl]-1,3,4-oxadiazole (reversible inhibition) [Wang 2017]
Inhibitors (-) in Severe acute respiratory syndrome-related coronavirus: 2-[(4-chlorophenyl)disulfanyl]pyrimidine (reversible inhibition) [Wang 2017]; 3,4',5,7,8-pentahydroxyflavone (i.e. herbacetin, efficiently blocks the enzymatic activity, suggested to be a template to design functionally improved inhibitors) [Jo 2020]; 5,7-dihydroxy 4',6-dimethoxyflavone 7-rutinoside (i.e. pectolinarin, efficiently blocks the enzymatic activity, suggested to be a template to design functionally improved inhibitors) [Jo 2020]; apigenin-7-O-rhamnoglucoside (i.e. rhoifolin, efficiently blocks the enzymatic activity, suggested to be a template to design functionally improved inhibitors) [Jo 2020]; Val-Thr-Ala-Gln [Muramatsu 2016]; Val-Thr-Leu-Gln (tetrapeptide derived from the C-terminal portion of the enzyme, mutation of residue Phe in P2 position to Leu) [Muramatsu 2016]; Val-Thr-Phe-Gln (wild-type tetrapeptide derived from the C-terminal portion of the enzyme) [Muramatsu 2016]; tert-butyl [1-[(2S)-1-([(2S)-4-(benzylamino)-3,4-dioxo-1-[(3S)-2-oxopyrrolidin-3-yl]butan-2-yl]amino)-3-cyclopropyl-1-oxopropan-2-yl]-2-oxo-1,2-dihydropyridin-3-yl]carbamate [Zhang 2020]
Ki in Severe acute respiratory syndrome-related coronavirus: 0.0022 mM for 4,5-anhydro-2-([N-[(benzyloxy)carbonyl]-L-phenylalanyl]amino)-1,2-dideoxy-D-erythro-pent-3-ulose [Goetz 2007]; 0.0000075 mM for 1-[(1H-indol-5-ylcarbonyl)oxy]-1H-1,2,3-benzotriazole [Wu 2006]; 0.0000111 mM for 4-[(1H-1,2,3-benzotriazol-1-yloxy)carbonyl]-N,N-diethylaniline [Wu 2006]; 0.0000121 mM for 4-[(1H-1,2,3-benzotriazol-1-yloxy)carbonyl]-N-methylaniline [Wu 2006]; 0.0000123 mM for 1-[(1H-indol-2-ylcarbonyl)oxy]-1H-1,2,3-benzotriazole [Wu 2006]; 0.0000138 mM for 1-[[(5-fluoro-1H-indol-2-yl)carbonyl]oxy]-1H-1,2,3-benzotriazole [Wu 2006]; 0.0000174 mM for 4-[(1H-1,2,3-benzotriazol-1-yloxy)carbonyl]-N,N-dimethylaniline [Wu 2006]; 0.0000195 mM for 2-[(1H-1,2,3-benzotriazol-1-yloxy)carbonyl]aniline [Wu 2006]; 0.0000229 mM for 1-[(1H-benzimidazol-5-ylcarbonyl)oxy]-1H-1,2,3-benzotriazole [Wu 2006]; 0.00003 mM for N-(2-chloro-4-nitrophenyl)-Nalpha-[[4-(dimethylamino)phenyl]carbonyl]phenylalaninamide [Lai 2006, Liang 2006]; 0.00004 mM for [benzene-1,4-diylbis[carbamoyl(5-nitrobenzene-3,1-diyl)]]diboronic acid [Lai 2006]; 0.0006 mM for 2-([N-[(benzyloxy)carbonyl]-L-alanyl-L-valyl]amino)-5-[[(2S,5S)-5-[[(benzyloxy)carbonyl]amino]-2-(1-methylethyl)-4-oxohexanoyl]amino]-1,2,5,6-tetradeoxy-1,6-diphenyl-L-iditol [Lai 2006]; 0.0137 mM for Hexachlorophene [Lai 2006, Liang 2006]; 0.061 mM for 1-[bis(4-chlorophenyl)methyl]-3-[2-[(2,4-dichlorobenzyl)oxy]-2-(2,4-dichlorophenyl)ethyl]-1H-imidazol-3-ium [Lai 2006]; 0.00004 mM for [benzene-1,2-diylbis[methanediylcarbamoyl(5-nitrobenzene-3,1-diyl)]]diboronic acid [Liang 2006]; 0.00017 mM for 1-hydroxypyridine-2-thione zinc [Liang 2006]; 0.0003 mM for Phenylmercuric nitrate [Liang 2006]; 0.0005 mM for Hg2+ [Liang 2006]; 0.0005 mM for ethyl (2E)-4-[(N-[(2E)-3-[4-(dimethylamino)phenyl]prop-2-enoyl]-L-phenylalanyl)amino]-5-phenylpent-2-enoate [Liang 2006]; 0.0006 mM for benzyl [(1S,4S,7S,8R,9R,10S,13S,16S)-7,10-dibenzyl-8,9-dihydroxy-1,16-dimethyl-4,13-bis(1-methylethyl)-2,5,12,15,18-pentaoxo-20-phenyl-19-oxa-3,6,11,14,17-pentaazaicos-1-yl]carbamate [Liang 2006]; 0.0007 mM for phenylmercuric acetate [Liang 2006]; 0.001 mM for N-ethyl-N-phenyldithiocarbamic acid zinc [Liang 2006]; 0.0011 mM for Zn2+ [Liang 2006]; 0.0014 mM for toluene-3,4-dithiolato zinc [Liang 2006]; 0.0024 mM for thimerosal [Liang 2006]; 0.0045 mM for [benzene-1,4-diylbis[oxycarbonyl(5-nitrobenzene-3,1-diyl)]]diboronic acid [Liang 2006]; 0.006 mM for [benzene-1,2-diylbis[methanediyloxycarbonyl(5-nitrobenzene-3,1-diyl)]]diboronic acid [Liang 2006]

References:
[Goetz 2007] Goetz, D.H.; Choe, Y.; Hansell, E.; Chen, Y.T.; McDowell, M.; Jonsson, C.B.; Roush, B.C.; McKerrow, J.; Craik, C.S. Substrate specificity profiling and identification of a new class of inhibitor for the major protease of the SARS coronavirus (2007), Biochemistry, 46, 8744-8752.
[Wu 2006] Wu, C.; King, K.; Kuo, C.; Fang, J.; Wu, Y.; Ho, M.; Liao, C.; Shie, J.; Liang, P.; Wong, C. Stable benzotriazole esters as mechanism-based inactivators of the severe acute respiratory syndrome 3CL protease (2006), Chem. Biol., 13, 261-268.
[Lai 2006] Lai, L.; Han, X.; Chen, H.; Wei, P.; Huang, C.; Liu, S.; Fan, K.; Zhou, L.; Liu, Z.; Pei, J.; Liu, Y. Quaternary structure, substrate selectivity and inhibitor design for SARS 3C-like proteinase (2006), Curr. Pharm. Des., 12, 4555-4564.
[Liang 2006] Liang, P. Characterization and inhibition of SARS-coronavirus main protease (2006), Curr. Top. Med. Chem., 6, 361-376.
[Li 2010] Li, C.; Qi, Y.; Teng, X.; Yang, Z.; Wei, P.; Zhang, C.; Tan, L.; Zhou, L.; Liu, Y.; Lai, L. Maturation mechanism of severe acute respiratory syndrome (SARS) coronavirus 3C-like proteinase (2010), J. Biol. Chem., 285, 28134-28140.
[Zhu 2011] Zhu, L.; George, S.; Schmidt, M.F.; Al-Gharabli, S.I.; Rademann, J.; Hilgenfeld, R. Peptide aldehyde inhibitors challenge the substrate specificity of the SARS-coronavirus main protease (2011), Antiviral Res., 92, 204-212.
[Nguyen 2011] Nguyen, T.T.; Ryu, H.J.; Lee, S.H.; Hwang, S.; Breton, V.; Rhee, J.H.; Kim, D. Virtual screening identification of novel severe acute respiratory syndrome 3C-like protease inhibitors and in vitro confirmation (2011), Bioorg. Med. Chem. Lett., 21, 3088-3091.
[Ahn 2010] Ahn, T.; Kuo, C.; Liu, H.; Ha, D.; Liang, P.; Jung, Y. Synthesis and evaluation of benzoquinolinone derivatives as SARS-CoV 3CL protease inhibitors (2010), Bull. Korean Chem. Soc., 31, 87-91.
[Akaji 2011] Akaji, K.; Konno, H.; Mitsui, H.; Teruya, K.; Shimamoto, Y.; Hattori, Y.; Ozaki, T.; Kusunoki, M.; Sanjoh, A. Structure-based design, synthesis, and evaluation of peptide-mimetic SARS 3CL protease inhibitors (2011), J. Med. Chem., 54, 7962-7973.
[Paasche 2014] Paasche, A.; Zipper, A.; Schaefer, S.; Ziebuhr, J.; Schirmeister, T.; Engels, B. Evidence for substrate binding-induced zwitterion formation in the catalytic Cys-His dyad of the SARS-CoV main protease (2014), Biochemistry, 53, 5930-5946.
[Turlington 2013] Turlington, M.; Chun, A.; Tomar, S.; Eggler, A.; Grum-Tokars, V.; Jacobs, J.; Daniels, J.S.; Dawson, E.; Saldanha, A.; Chase, P.; Baez-Santos, Y.M.; Lindsley, C.W.; Hodder, P.; Mesecar, A.D.; Stauffer, S.R. Discovery of N-(benzo[1,2,3]triazol-1-yl)-N-(benzyl)acetamidophenyl carboxamides as severe acute respiratory syndrome coronavirus (SARS-CoV) 3CLpro inhibitors: identification of ML300 and noncovalent nanomolar inhibitors with an induced-fit binding (2013), Bioorg. Med. Chem. Lett., 23, 6172-6177.
[Thanigaimalai 2013a] Thanigaimalai, P.; Konno, S.; Yamamoto, T.; Koiwai, Y.; Taguchi, A.; Takayama, K.; Yakushiji, F.; Akaji, K.; Kiso, Y.; Kawasaki, Y.; Chen, S.E.; Naser-Tavakolian, A.; Schoen, A.; Freire, E.; Hayashi, Y. Design, synthesis, and biological evaluation of novel dipeptide-type SARS-CoV 3CL protease inhibitors: structure-activity relationship study (2013), Eur. J. Med. Chem., 65, 436-447.
[Thanigaimalai 2013b] Thanigaimalai, P.; Konno, S.; Yamamoto, T.; Koiwai, Y.; Taguchi, A.; Takayama, K.; Yakushiji, F.; Akaji, K.; Chen, S.E.; Naser-Tavakolian, A.; Schoen, A.; Freire, E.; Hayashi, Y. Development of potent dipeptide-type SARS-CoV 3CL protease inhibitors with novel P3 scaffolds: design, synthesis, biological evaluation, and docking studies (2013), Eur. J. Med. Chem., 68, 372-384.
[Shimamoto 2015] Shimamoto, Y.; Hattori, Y.; Kobayashi, K.; Teruya, K.; Sanjoh, A.; Nakagawa, A.; Yamashita, E.; Akaji, K. Fused-ring structure of decahydroisoquinoline as a novel scaffold for SARS 3CL protease inhibitor (2015), Bioorg. Med. Chem., 23, 876-890 .
[Ohnishi 2019] Ohnishi, K.; Hattori, Y.; Kobayashi, K.; Akaji, K. Evaluation of a non-prime site substituent and warheads combined with a decahydroisoquinolin scaffold as a SARS 3CL protease inhibitor (2019), Bioorg. Med. Chem., 27, 425-435 .
[Yoshizawa 2020] Yoshizawa, S.I.; Hattori, Y.; Kobayashi, K.; Akaji, K. Evaluation of an octahydroisochromene scaffold used as a novel SARS 3CL protease inhibitor (2020), Bioorg. Med. Chem., 28, 115273 .
[Konno 2017] Konno, H.; Onuma, T.; Nitanai, I.; Wakabayashi, M.; Yano, S.; Teruya, K.; Akaji, K. Synthesis and evaluation of phenylisoserine derivatives for the SARS-CoV 3CL protease inhibitor (2017), Bioorg. Med. Chem. Lett., 27, 2746-2751 .
[Teruya 2016] Teruya, K.; Hattori, Y.; Shimamoto, Y.; Kobayashi, K.; Sanjoh, A.; Nakagawa, A.; Yamashita, E.; Akaji, K. Structural basis for the development of SARS 3CL protease inhibitors from a peptide mimic to an aza-decaline scaffold (2016), Biopolymers, 106, 391-403 .
[Morse 2020] Morse, J.; Lalonde, T.; Xu, S.; Liu, W. Learning from the Past Possible urgent prevention and treatment options for severe acute respiratory infections caused by 2019-nCoV (2020), ChemBioChem, 21, 730-738 .
[Wang 2017] Wang, L.; Bao, B.B.; Song, G.Q.; Chen, C.; Zhang, X.M.; Lu, W.; Wang, Z.; Cai, Y.; Li, S.; Fu, S.; Song, F.H.; Yang, H.; Wang, J.G. Discovery of unsymmetrical aromatic disulfides as novel inhibitors of SARS-CoV main protease Chemical synthesis, biological evaluation, molecular docking and 3D-QSAR study (2017), Eur. J. Med. Chem., 137, 450-461 .
[Jo 2020] Jo, S.; Kim, S.; Shin, D.H.; Kim, M.S. Inhibition of SARS-CoV 3CL protease by flavonoids (2020), J. Enzyme Inhib. Med. Chem., 35, 145-151 .
[Muramatsu 2016] Muramatsu, T.; Takemoto, C.; Kim, Y.T.; Wang, H.; Nishii, W.; Terada, T.; Shirouzu, M.; Yokoyama, S. SARS-CoV 3CL protease cleaves its C-terminal autoprocessing site by novel subsite cooperativity (2016), Proc. Natl. Acad. Sci. USA, 113, 12997-13002 .
[Zhang 2020] Zhang, L.; Lin, D.; Sun, X.; Curth, U.; Drosten, C.; Sauerhering, L.; Becker, S.; Rox, K.; Hilgenfeld, R. Crystal structure of SARS-CoV-2 main protease provides a basis for design of improved alpha-ketoamide inhibitors (2020), Science, 368, 409-412.